Reaction: 3-methylbutanoyl-CoA + CO2 + 2 a reduced ferredoxin [iron-sulfur] cluster + H(+) = 2 an oxidized ferredoxin [iron-sulfur] cluster + 4-methyl-2-oxopentanoate + CoA
Mass and charge balanced.
Compounds:
- 3-methylbutanoyl-CoA (MNXM1363975; chebi:57345), C26H40N7O17P3S, charge -4, SMILES CC(C)CC(=O)SCCNC(=O)CCNC(=O)[C@H](O)C(C)(C)COP(=O)([O-])OP(=O)([O-])OC[C@H]1O[C@@H](N2C=NC3=C2N=CN=C3N)[C@H](O)[C@@H]1OP(=O)([O-])[O-]
- CO2 (MNXM13; chebi:16526), CO2, charge 0, SMILES O=C=O
- a reduced ferredoxin [iron-sulfur] cluster (MNXM169; metacycM:Reduced-ferredoxins), Fe2S2*8, charge 1, SMILES [*][*][Fe+2]1([*][*])[S-2][Fe+3]([*][*])([*][*])[S-2]1
- H(+) (MNXM1; mnx:PROTON), H, charge 1, SMILES [H+]
- an oxidized ferredoxin [iron-sulfur] cluster (MNXM178; metacycM:Oxidized-ferredoxins), Fe2S2*8, charge 2, SMILES [*][*][Fe+3]1([*][*])[S-2][Fe+3]([*][*])([*][*])[S-2]1
- 4-methyl-2-oxopentanoate (MNXM404; chebi:17865), C6H9O3, charge -1, SMILES CC(C)CC(=O)C(=O)[O-]
- CoA (MNXM727276; chebi:57287), C21H32N7O16P3S, charge -4, SMILES CC(C)(COP(=O)([O-])OP(=O)([O-])OC[C@H]1O[C@@H](N2C=NC3=C2N=CN=C3N)[C@H](O)[C@@H]1OP(=O)([O-])[O-])[C@@H](O)C(=O)NCCC(=O)NCCS

The same reaction in each source database:
- KEGG: 4-Methyl-2-oxopentanoate + CoA + 2 Oxidized ferredoxin <=> 3-Methylbutanoyl-CoA + CO2 + 2 Reduced ferredoxin + H+
- MetaCyc: 4-methyl-2-oxopentanoate + coenzyme A + 2 an oxidized ferredoxin [iron-sulfur] cluster <=> 3-methylbutanoyl-CoA + CO2 + 2 a reduced ferredoxin [iron-sulfur] cluster + H+
- ModelSEED: CoA + 4MOP + 2 Oxidizedferredoxin = CO2 + H+ + Isovaleryl-CoA + 2 Reducedferredoxin

Names: 4-methyl-2-oxopentanoate:ferredoxin oxidoreductase (decarboxylating; CoA-3-methylbutanoylating); 4-methyl-2-oxopentanoate:ferredoxin oxidoreductase (decarboxylating; CoA-3-methylbutanoylating); R08566; 3-methyl-2-oxobutanoate dehydrogenase (ferredoxin)
EC numbers: 1.2.7.7 (3-methyl-2-oxobutanoate dehydrogenase (ferredoxin))
Source identifiers: KEGG R08566, MetaCyc RXN-19534, ModelSEED rxn14152
MetaNetX MNXR112099
